Organism: Pseudomonas aeruginosa PAO1
Location: Cytoplasmic
General function: carbon utilization, aromatic compound catabolic process, cellular catabolic process, regulation of transcription, DNA-templated
Specific function: sequence-specific DNA binding transcription factor activity

## Gene Ontology
Function: sequence-specific DNA binding transcription factor activity
Process: carbon utilization; aromatic compound catabolic process; cellular catabolic process; regulation of transcription, DNA-templated

Protein: transcriptional regulator CatR (catR, PA2510)